A drug

[Properties]
* Formula: C17H21NO4
* Exact mass: 303.1471
* Mol weight: 303.3529

[Efficacy]
* Analgesic (narcotic), Opioid receptor agonist

[Targets]
* OPRM1

[Pathways of the targets]
* Neuroactive ligand-receptor interaction (hsa04080)
* Morphine addiction (hsa05032)

[Class]
* Neuropsychiatric agent
* DG01564  Opioid receptor agonist
* DG01563  mu-Opioid receptor agonist
* Analgesic
* DG01984  Opioid analgesics

Name of this drug: Hydromorphinol (INN)
KEGG drug D12686

[Classification]
* Drug groups > Neuropsychiatric agent > DG01564  Opioid receptor agonist > DG01563  mu-Opioid receptor agonist
* Drug groups > Analgesic > DG01984  Opioid analgesics
* Target-based classification of drugs > G Protein-coupled receptors > Rhodopsin family > Opioid > OPRM1
* Narcotics and psychotropics in Japan [br08308.html] > Narcotics by Control Act Article 2 Table 1 (74 substances)

[Cross-references]
* CAS: 2183-56-4
